Organism: Homo sapiens
Source: UniProt tissue, tissue

Members (2):
1. C1RL, CCNA1

Category: Myeloid leukemia cell lines